Glutamate and dopamine signaling pathways act synergistically to induce Ca2+ overload and apoptosis of HD MSNs
Dopaminergic Signaling and Striatal Neurodegeneration in Huntington's Disease. Tie-Shan Tang, et al. J Neurosci. 2007 Jul 25;27(30):7899-7910. PMC3307545, F8

Glutamate and dopamine signaling pathways act synergistically to induce Ca2+ overload and apoptosis of HD MSNs. Dopamine (Dop) released from midbrain dopaminergic neurons () stimulates D1-class and D2-class DARs, which are abundantly expressed in MSNs (). D1-class DARs are coupled to Gs/olf, activation of adenyl cyclase, and cAMP production (). PKA potentiates glutamate-induced Ca2+ signals by facilitating activity of NMDAR (; ) and InsP3R1 (; ). In HD MSNs, NR2B- and InsP3R1-mediated Ca2+signaling is further facilitated by Httexp (, ; , ). As a result, simultaneous activation of glutamate and dopamine receptors leads to cytosolic and mitochondrial Ca2+ overload in HD MSNs. The mitochondrial Ca2+ handling is further destabilized by direct association of Httexp with mitochondria (Mito) (; ). Once mitochondrial Ca2+ storage capacity is exceeded, mitochondrial permeability transition pore (MPTP) opens, leading to release of cytochrome c into the cytosol and activation of caspases 9 and 3, which leads to progression of apoptosis, MSN degeneration, and HD. The model is supported by the ability of blockers (shown in red) to protect YAC128 MSNs from dopamine/glutamate-induced apoptosis in our in vitro experiments. The blockers that were effective in in vitro experiments are as follows: D1-class DAR blocker SCH23390; NMDAR blocker (+)-MK801 and NR2B-specific blocker ifenprodil; mGluR1/5-specific blockers MPEP and CPCCOEt; and membrane-permeable InsP3R1 blockers 2-APB and enoxaparin (Enox). Also shown is a clinically relevant NMDAR antagonist, memantine (MMT), which protects YAC128 MSNs from glutamate-induced apoptosis (), and a clinically relevant dopamine pathway inhibitor, TBZ, which demonstrated efficacy in the whole-animal experiments with a YAC128 HD mouse model as described in Results. PLC, Phospholipase C.
